5-N-acetylardeemin biosynthesis

Organisms with evidence: Aspergillus fischeri
Source: MetaCyc
The source copy stores no step order; order and directions below are inferred from shared metabolites.

Reaction steps:
1. anthranilate + L-alanine + L-tryptophan + 3 ATP => ardeemin FQ + 3 AMP + 3 diphosphate + H2O + 2 H+ (EC 6.3.2.-; RXN-15762)
   enzyme: ardeemin FQ synthetase, gene not recorded
   enzyme: ardeemin FQ synthetase [Neosartorya fischeri], encoded by ardA
2. prenyl diphosphate + ardeemin FQ => ardeemin + diphosphate (EC 2.5.1.-; RXN-15763)
   enzyme: ardeemin FQ prenyltransferase, gene not recorded
   enzyme: ardeemin FQ prenyltransferase [Neosartorya fischeri], encoded by ardB
3. ardeemin + acetyl-CoA => 5-N-acetylardeemin + coenzyme A (EC 2.3.1.-; RXN-15765)
   enzyme: ardeemin acetyltransferase, gene not recorded

Genes (2): ardA, ardB

Identifier: PWY-7543
Pathway class: Alkaloid Biosynthesis
Expected taxonomic range: Aspergillaceae; Fungi
